Candidate Homo sapiens genes, from OCR of the figure and alias matching: PTEN, MTOR, MDM2

Caption: PI3K/Akt/mTOR signalling pathway is activated upon binding of growth factor to receptor tyrosine kinase (RTK), which results in autophosphorylation of tyrosine residues and recruits phosphatidyl-inositol-3-kinase (PI3K) to cell membrane. Activated PI3K phosphorylates phosphatidylinositol-3,4,5-biphosphate (PIP2) converting it to phosphatidylinositol-3,4,5-triphosphate (PIP3). PIP3 recruits AKT to cell surface for its activation by phosphorylation at two key residues. AKT phosphorylates tuberous sclerosis protein 2 (TSC2) releases inhibitory effect on mTORC1. mTORC1 would activate p70 S6K and inhibit 4E-BP1 while mTORC2 activates AKT. AKT also causes glucose transporter 4 (GLUT4) to translocate to cell surface to facilitate glucose uptake. AKT inhibits glycogen synthase kinase 3 beta (GSK-3β) to increase glycogen production. Negative regulator phosphatases and tensin homolog (PTEN) converts PIP3 back to PIP2
Paper: Exploring resveratrol’s inhibitory potential on lung cancer stem cells: a scoping review of mechanistic pathways across cancer models. Alisa Raihana Saiful Hakim, et al. Med Oncol. 2025 Jul 10;42(8). PMC12245983, F5
Pathway figure: PI3K/Akt/mTOR signalling pathway is activated upon binding of growth factor to receptor tyrosine kinase (RTK), which results in autophosphorylation of tyrosine residues and recruits phosphatidyl-inositol-3-kinase (PI3K) to cell membrane
